GABRA1+GABRB2
Organism: Homo sapiens
Identifier: complex of P14867_P47870

Regulation collected from pathway and interaction resources:
GAD1+SLC32A1 complex acts on GABRA1+GABRB2 [CellChatDB, CellPhoneDB; PMID 23038269, 34417930]
GAD1+SLC6A1 complex acts on GABRA1+GABRB2 [CellChatDB, CellPhoneDB; PMID 23038269, 34417930]
GAD1+SLC6A11 complex acts on GABRA1+GABRB2 [CellChatDB, CellPhoneDB; PMID 23038269, 34417930]
GAD1+SLC6A12 complex acts on GABRA1+GABRB2 [CellChatDB, CellPhoneDB; PMID 23038269, 34417930]
GAD1+SLC6A13 complex acts on GABRA1+GABRB2 [CellChatDB, CellPhoneDB; PMID 23038269, 34417930]
GAD1+SLC6A6 complex acts on GABRA1+GABRB2 [CellChatDB, CellPhoneDB; PMID 23038269, 34417930]
GAD1+SLC6A8 complex acts on GABRA1+GABRB2 [CellChatDB, CellPhoneDB; PMID 23038269, 34417930]
GAD2+SLC32A1 complex acts on GABRA1+GABRB2 [CellChatDB, CellPhoneDB; PMID 23038269, 34417930]
GAD2+SLC6A1 complex acts on GABRA1+GABRB2 [CellChatDB, CellPhoneDB; PMID 23038269, 34417930]
GAD2+SLC6A11 complex acts on GABRA1+GABRB2 [CellChatDB, CellPhoneDB; PMID 23038269, 34417930]
GAD2+SLC6A12 complex acts on GABRA1+GABRB2 [CellChatDB, CellPhoneDB; PMID 23038269, 34417930]
GAD2+SLC6A13 complex acts on GABRA1+GABRB2 [CellChatDB, CellPhoneDB; PMID 23038269, 34417930]
GAD2+SLC6A6 complex acts on GABRA1+GABRB2 [CellChatDB, CellPhoneDB; PMID 23038269, 34417930]
GAD2+SLC6A8 complex acts on GABRA1+GABRB2 [CellChatDB, CellPhoneDB; PMID 23038269, 34417930]

Intercellular roles and location: cell surface, intracellular, ion channel, plasma membrane, receptor, transmembrane, transporter